Organism: Haemophilus influenzae (strain ATCC 51907 / DSM 11121 / KW20 / Rd)

Sub-pathway: UMP from uridine
Step 1 of 1: Uridine kinase, gene udk (HI_0132), UniProt P44533, EC 2.7.1.48
  uridine + ATP = UMP + ADP + H(+) [RHEA:16825]
  cytidine + ATP = CMP + ADP + H(+) [RHEA:24674]
  Location: Cytoplasm

Sub-pathway: uracil from uridine (phosphorylase route)
Step 1 of 1: Uridine phosphorylase, gene udp (HI_0280), UniProt P43770, EC 2.4.2.3
  uridine + phosphate = alpha-D-ribose 1-phosphate + uracil [RHEA:24388]
  Location: Cytoplasm
  Function: Catalyzes the reversible phosphorylytic cleavage of uridine to uracil and ribose-1-phosphate.

Sub-pathway: UMP from uracil
Step 1 of 1: Uracil phosphoribosyltransferase, gene upp (HI_1228), UniProt P43857, EC 2.4.2.9
  UMP + diphosphate = 5-phospho-alpha-D-ribose 1-diphosphate + uracil [RHEA:13017]
  Cofactors: Mg(2+)
  Regulation: Allosterically activated by GTP.
  Evidence for the pathway: by sequence model

Pathway: UMP biosynthesis via salvage pathway (pyrimidine metabolism) in Haemophilus influenzae (strain ATCC 51907 / DSM 11121 / KW20 / Rd).
